Simplified schematic of pyrimidine nucleotide synthesis showing enzymes targeted for cancer therapy
Modulating pyrimidine ribonucleotide levels for the treatment of cancer. Tanzina Mollick, et al. Cancer Metab. 2020;8:12. PMC7285601, F1

Simplified schematic of pyrimidine nucleotide synthesis showing enzymes targeted for cancer therapy. For details, see the KEGG pathway, and for abbreviations, refer to the list

Text mining of the figure suggests these Homo sapiens genes: SLC29A1, SLC28A1, SLC29A2, SLC28A2, SLC29A3, SLC28A3, DPYD, UMPS, DHODH, CTPS2, CDA, CAD, DCTD, CTD
Text mining of the figure suggests these Mus musculus genes: Slc29a1, Slc28a1, thd, Slc29a2, Slc28a2, Slc29a3, Slc28a3, Dpyd, Umps, Dhodh, Ctps2, Cda, Cad, Dctd
